Posaconazole (JAN/USAN/INN)
KEGG drug D02555
Also called: Noxafil (TN)

## Properties
  Formula: C37H42F2N8O4
  Exact mass: 700.3297
  Mol weight: 700.78

## Efficacy
  Antifungal, Ergosterol biosynthesis inhibitor

## Diseases
  Invasive Aspergillus infection
  Candidiasis

## Targets
  sterol 14alpha-demethylase

## Pathways of the targets
  Steroid biosynthesis (ko00100)

## Metabolism
  Transporter: ABCB1

## Interactions
  CYP inhibition: CYP3A4

## Class
  Antifungal
  DG01523  Triazole antifungal
  Metabolizing enzyme inhibitor
  DG02852  CYP3A/CYP3A4 inhibitor
  DG01522  CYP3A4 inhibitor
  Transporter substrate
  DG01665  ABCB1 substrate

## Classification
  Anatomical Therapeutic Chemical (ATC) classification > J ANTIINFECTIVES FOR SYSTEMIC USE > J02 ANTIMYCOTICS FOR SYSTEMIC USE > J02A ANTIMYCOTICS FOR SYSTEMIC USE > J02AC Triazole and tetrazole derivatives > J02AC04 Posaconazole
  USP drug classification > Antifungals > Posaconazole
  Therapeutic category of drugs in Japan > 6  Agents against pathologic organisms and parasites > 61  Antibiotics > 617  Acting mainly on mold > 6179  Others
  Drug groups > Antifungal > DG01523  Triazole antifungal
  Drug groups > Metabolizing enzyme inhibitor > DG02852  CYP3A/CYP3A4 inhibitor > DG01522  CYP3A4 inhibitor
  Drug groups > Transporter substrate > DG01665  ABCB1 substrate
  Drug classes > Antifungal > DG01523  Triazole antifungal
  Antimicrobials > Antifungals > Ergosterol biosynthesis inhibitor > Triazole
  Antimicrobials abbreviations > Antifungals > Ergosterol biosynthesis inhibitor > Triazole
  New drug approvals in the USA [br08319.html] > New molecular entities and new therapeutic biological products
  New drug approvals in Europe [br08329.html] > European public assessment reports (EPAR) authorised medicine
  New drug approvals in Japan [br08318.html] > Drugs with new active ingredients
  New drug approvals in the USA, Europe and Japan [br08328.html] > Approval dates by FDA, EMA and PMDA
  Drug metabolizing enzymes and transporters [br08309.html] > Drug metabolizing enzymes
  Drug metabolizing enzymes and transporters [br08309.html] > Drug transporters

## Comment
  Therapeutic category: 6179
  ATC code: J02AC04
  Product: D02555<JP/US>

## Cross-references
  CAS: 171228-49-2
  PubChem: 17396726
  PDB-CCD: X2N[PDBj]
  LigandBox: D02555
  NIKKAJI: J760.534J
